Automatic matches of the figure's words to Homo sapiens gene names (unchecked): AA2, EEF2K, EEF2

Caption: The AMPK signaling pathway: schematic model depicts the main upstream regulators and downstream effectors of AMPK. Potential link to AD is indicated. Arrows denote activation and blunted lines indicate inhibition [].
Paper: The Bewildering Effect of AMPK Activators in Alzheimer's Disease: Review of the Current Evidence. Brhane Teklebrhan Assefa, et al. Biomed Res Int. 2020;2020:9895121. PMC7049408, F1
Pathway figure: AMPK signaling pathway: schematic model depicts the main upstream regulators and downstream effectors of AMPK
